# Phosphoribosylglycinamide formyltransferase 2 (purT, b1849, UniProt P33221); also called GART 2, 5'-phosphoribosylglycinamide transformylase 2, Formate-dependent GAR transformylase, GAR transformylase 2

Organism: Escherichia coli K-12 MG1655
EC: 6.3.1.21
General function: Involved in ATP binding
Specific function: Catalyzes two reactions:the first one is the production of beta-formyl glycinamide ribonucleotide (GAR) from formate, ATP and beta GAR; the second, a side reaction, is the production of acetyl phosphate and ADP from acetate and ATP

## Pathways
One Carbon Pool by Folate I (PW001735); One carbon pool by folate (PW000773); Thiamin diphosphate biosynthesis (PW002028); purine nucleotides de novo biosynthesis (PW000910); purine nucleotides de novo biosynthesis 1435709748 (PW000960); purine nucleotides de novo biosynthesis 2 (PW002033)

## Reactions
Tetrahydrofolic acid + 5'-Phosphoribosyl-N-formylglycinamide + 5'-Phosphoribosyl-N-formylglycineamide => Water + 5,10-Methenyltetrahydrofolic acid + Glycineamideribotide
Tetrahydrofolic acid + 5'-Phosphoribosyl-N-formylglycinamide + 5'-Phosphoribosyl-N-formylglycineamide => 10-Formyltetrahydrofolate + Glycineamideribotide + N10-Formyl-THF
N1-(5-phospho-β-D-ribosyl)glycinamide + Adenosine triphosphate + Formic acid => 5'-Phosphoribosyl-N-formylglycinamide + Adenosine diphosphate + Phosphate + Hydrogen ion + 5'-Phosphoribosyl-N-formylglycineamide + ADP

## Metabolites
5'-Phospho-ribosylglycinamide; 5'-phosphoribosyl-a-N-formylglycineamidine; 5'-Phosphoribosyl-N-formylglycineamide; 5,10-Methenyltetrahydrofolate; 5,10-Methenyltetrahydrofolic acid; Acetic acid; Acetylphosphate; Adenosine triphosphate; ADP; Formic acid; Glycineamideribotide; Hydrogen ion; N1-(5-phospho-β-D-ribosyl)glycinamide; N10-Formyl-THF; Phosphate; Pyrophosphate; Tetrahydrofolic acid; Water

## Gene Ontology
Function: adenyl nucleotide binding; adenyl ribonucleotide binding; ATP binding; binding; catalytic activity; cation binding; glycine hydroxymethyltransferase activity; hydroxymethyl-, formyl- and related transferase activity; ion binding; magnesium ion binding; metal ion binding; methyltransferase activity; nucleoside binding; purine nucleoside binding; transferase activity; transferase activity, transferring one-carbon groups
Process: cellular nitrogen compound metabolic process; metabolic process; nitrogen compound metabolic process; nucleobase, nucleoside and nucleotide metabolic process; nucleobase, nucleoside, nucleotide and nucleic acid metabolic process; nucleoside phosphate metabolic process; nucleotide metabolic process; purine nucleotide biosynthetic process; purine nucleotide metabolic process; purine ribonucleotide biosynthetic process

## References
PMID 9278503, PMID 16738553, PMID 9097040, PMID 8117714, PMID 11953435, PMID 10913290, PMID 18723842